Enzyme: Transferred to 1.14.14.127
EC 1.14.13.202
Class: Oxidoreductases > Acting on paired donors, with incorporation or reduction of molecular oxygen > With NADH or NADPH as one donor, and incorporation of one atom of oxygen into the other donor

Comment
- Transferred entry: methyl farnesoate epoxidase. Now EC 1.14.14.127, methyl farnesoate epoxidase

History
- EC 1.14.13.202 created 2015, deleted 2018
